CMP-N-acetylneuraminate biosynthesis II (bacteria)

Source: MetaCyc pathway diagram

Processes:
1. H2O + phosphoenolpyruvate + N-acetyl-D-mannosamine => phosphate + N-acetyl-β-neuraminate
   catalysed by: SiaC; NeuB (inhibited by Hg2+, semicarbazide, Cu2+, hydroxylamine, Ag+, I2, p-chloromercuribenzoate, N-bromosuccinimide)
2. N-acetyl-β-neuraminate + CTP => CMP-N-acetyl-β-neuraminate + diphosphate
   catalysed by: cytidine 5'-monophosphate N-acetylneuraminate synthetase (needs or is activated by 2-mercaptoethanol [nucleus], Co2+ [nucleus], Ca2+ [nucleus], Mg2+ [nucleus], Mn2+ [nucleus], L-dithiothreitol [nucleus]) (inhibited by GTP [nucleus], Hg2+ [nucleus], Fe2+ [nucleus], CMP-N-acetyl-β-neuraminate [nucleus], CMP [nucleus], Zn2+ [nucleus], 5,5'-dithio-bis-2-nitrobenzoate [nucleus], CDP [nucleus], ATP [nucleus], p-hydroxymercuribenzoate [nucleus], N-ethylmaleimide [nucleus], ammonium sulfate [nucleus], dTTP [nucleus], Cu2+ [nucleus], UTP [nucleus]); cytidine 5'-monophosphate N-acetylneuraminate synthetase; NeuA
3. H2O + UDP-N-acetyl-α-D-glucosamine => N-acetyl-α-D-mannosamine + UDP + H+
   catalysed by: NeuC; GNE (inhibited by CMP-N-acetyl-β-neuraminate, 2',3'-dialdehydo-UDP-α-D-N-acetylglucosamine); SiaA

Identifier: PWY-6139
